LCN1
Organism: Homo sapiens
Identifier: P31025
Protein name: Lipocalin-1

Regulation collected from pathway and interaction resources:
- ATR (Serine/threonine-protein kinase ATR) acts on LCN1 [SPIKE; PMID 17478428]
- Signalling regulators without a cited paper, each acts on LCN1: ATM [SPIKE]

Intercellular roles and location: extracellular, secreted